(2S,6E)-2-amino-6-{[(3S,4R,5R)-3,4,5,6-tetrahydroxy-2-oxohexyl]imino}hexanoate (cpd46328) in ModelSEED biochemistry

formula C12H22N2O7, charge 0, mass 306.315; SMILES [NH3+][C@@H](CCC/C=N/CC(=O)[C@@H](O)[C@H](O)[C@H](O)CO)C(=O)[O-]; InChIKey HTSHQGGQTCCDPY-TZXYXSMWSA-N

MetaCyc CPD-25254

Formed in:
- O2 + fructoselysine => H2O2 + H+ + (2S,6E)-2-amino-6-{[(3S,4R,5R)-3,4,5,6-tetrahydroxy-2-oxohexyl]imino}hexanoate (rxn57815)
- Allysine + (1-deoxy-D-fructos-1-yl)amine => H2O + (2S,6E)-2-amino-6-{[(3S,4R,5R)-3,4,5,6-tetrahydroxy-2-oxohexyl]imino}hexanoate (rxn59505)